Candidate Homo sapiens genes, from OCR of the figure and alias matching: SEC62, SEC63, SEC13, EXO1, SVIP, PAG1, BAX, ATF6, CASP12, RBX1, ATF4

Caption: Comparison of the transcription changes in genes in the dorsolateral prefrontal cortex predicted by TWAS (A) and obtained by transcription analysis (B) that are involved in protein processing in the endoplasmic reticulum. The color of pathway nodes depends on either TWAS z-scores (A) or logFC values (B). The colors of the left and right parts of the pathway nodes depend on logFC values obtained for males and females, respectively (B). Generally, red and blue colors refer to up- and down-regulated genes, respectively. Part (A) of the figure was created using TWAS z-scores obtained using GTEx cortex data, while part (B) was created using logFC values obtained by analysis of dorsolateral prefrontal cortex data from the GSE80655 dataset
Paper: Analysis of Genomic and Transcriptomic Data Revealed Key Genes and Processes in the Development of Major Depressive Disorder. Sergey M. Ivanov, et al. Int J Mol Sci. 2025 Oct;26(19). PMC12524790, F8
Pathway figure: Comparison of the transcription changes in genes in the dorsolateral prefrontal cortex predicted by TWAS (A) and obtained by transcription analysis (B) that are involved in protein processing in the endoplasmic reticulum
